# STX17-VAMP8 SNARE complex
Type: complex
Organism: Homo sapiens
Identifier: SIGNOR-C551
Members: SNAP29, STX17, VAMP8

Curated causal relations that act on it:
1. COG tethering complex (complex: COG7, COG2, COG1, COG3, COG8, COG4, COG5, COG6) up-regulates the activity of STX17-VAMP8 SNARE complex (complex) by binding.
  Evidence (PMID 23378023; Homo sapiens): Multisubunit tethering complexes (MTCs) positively regulate vesicular fusion by as yet unclear mechanism. In this study we provide evidence that the MTC COG enhances the assembly of fusogenic Golgi SNARE complexes and concomitantly prevents nonfusogenic tSNARE interactions. This capability is possibly mediated by multiple direct interactions of COG subunits and specific Golgi SNAREs and SM (Sec1/Munc18) proteins.
2. SNAP29 (Synaptosomal-associated protein 29) is a component of STX17-VAMP8 SNARE complex (complex).
  Evidence (PMID 23217709; Homo sapiens, HEK-293 cell): Here, we identify syntaxin 17 (Stx17) as the autophagosomal SNARE required for fusion with the endosome/lysosome. Stx17 localizes to the outer membrane of completed autophagosomes but not to the isolation membrane (unclosed intermediate structures); for this reason, the lysosome does not fuse with the isolation membrane. Stx17 interacts with SNAP-29 and the endosomal/lysosomal SNARE VAMP8.
3. STX17 (Syntaxin-17) is a component of STX17-VAMP8 SNARE complex (complex).
  Evidence (PMID 23217709; Homo sapiens, HEK-293 cell): Here, we identify syntaxin 17 (Stx17) as the autophagosomal SNARE required for fusion with the endosome/lysosome. Stx17 localizes to the outer membrane of completed autophagosomes but not to the isolation membrane (unclosed intermediate structures); for this reason, the lysosome does not fuse with the isolation membrane. Stx17 interacts with SNAP-29 and the endosomal/lysosomal SNARE VAMP8.
4. VAMP8 (Vesicle-associated membrane protein 8) is a component of STX17-VAMP8 SNARE complex (complex).
  Evidence (PMID 23217709; Homo sapiens, HEK-293 cell): Here, we identify syntaxin 17 (Stx17) as the autophagosomal SNARE required for fusion with the endosome/lysosome. Stx17 localizes to the outer membrane of completed autophagosomes but not to the isolation membrane (unclosed intermediate structures); for this reason, the lysosome does not fuse with the isolation membrane. Stx17 interacts with SNAP-29 and the endosomal/lysosomal SNARE VAMP8.